Metribolone
organism not stated, Comparative Toxicogenomics Database, MeSH D015741

Metribolone binds to protein:
- AR, PGR (PMID 16039525)

Metribolone results in increased activity of protein:
- AR (PMID 12377983)

Interactions in context:
- [butylparaben co-treated with propylparaben] promotes the reaction [isobutyl-4-hydroxybenzoate inhibits the reaction [Metribolone results in increased activity of AR protein]] (PMID 20132345)
- [epoxiconazole co-treated with propiconazole] promotes the reaction [tebuconazole inhibits the reaction [Metribolone results in increased activity of AR protein]] (PMID 20132345)
- [epoxiconazole co-treated with tebuconazole] promotes the reaction [propiconazole inhibits the reaction [Metribolone results in increased activity of AR protein]] (PMID 20132345)
- epoxiconazole inhibits the reaction [Metribolone results in increased activity of AR protein] (PMID 20132345)
- [Finasteride co-treated with prochloraz co-treated with vinclozolin co-treated with mono-(2-ethylhexyl)phthalate] inhibits the reaction [Metribolone results in increased activity of AR protein] (PMID 20132345)
- Finasteride inhibits the reaction [Metribolone results in increased activity of AR protein] (PMID 20132345)
- [Flutamide co-treated with procymidone co-treated with vinclozolin] inhibits the reaction [Metribolone results in increased activity of AR protein] (PMID 20132345)
- Flutamide inhibits the reaction [Metribolone results in increased activity of AR protein] (PMID 20132345)
- isobutyl-4-hydroxybenzoate inhibits the reaction [Metribolone results in increased activity of AR protein] (PMID 20132345)
- Metribolone binds to and results in increased activity of AR protein (PMID 17189428)
- Metribolone promotes the reaction [AR protein binds to AR protein] (PMID 22172556)
- Mifepristone inhibits the reaction [Metribolone promotes the reaction [AR protein binds to AR protein]] (PMID 22172556)
- prochloraz inhibits the reaction [Metribolone results in increased activity of AR protein] (PMID 12377983, 20132345)
- procymidone inhibits the reaction [Metribolone results in increased activity of AR protein] (PMID 12563111, 20132345)
- [propiconazole co-treated with tebuconazole] promotes the reaction [epoxiconazole inhibits the reaction [Metribolone results in increased activity of AR protein]] (PMID 20132345)
- propiconazole inhibits the reaction [Metribolone results in increased activity of AR protein] (PMID 20132345)
- tebuconazole inhibits the reaction [Metribolone results in increased activity of AR protein] (PMID 20132345)
- vinclozolin affects the reaction [Metribolone results in increased activity of AR protein] (PMID 20132345)
- vinclozolin inhibits the reaction [Metribolone results in increased activity of AR protein] (PMID 12563111)
